Mechanisms underlying heat exposure-induced early pulmonary fibrosis-like changes
Early Pulmonary Fibrosis-like Changes in the Setting of Heat Exposure: DNA Damage and Cell Senescence. Tong Hou, et al. Int J Mol Sci. 2024 Mar;25(5). PMC10932106, F5

Schematic diagram of the mechanisms underlying heat exposure-induced early pulmonary fibrosis-like changes. Heat exposure induced DNA damage in mice lung tissues, which subsequently led to the activation of the cGAS–STING signaling pathway, further inducing lung cell senescence and ultimately leading to the development of early pulmonary fibrosis-like changes

Candidate Homo sapiens genes, from OCR of the figure and alias matching: STING1, CGAS, CDKN1A, TCEAL1, NSG1, H3P16
